RHEA:21360: nicotinamide-nucleotide adenylyltransferase

Enzyme classification: EC 2.7.7.1, nicotinamide-nucleotide adenylyltransferase
Equation: beta-nicotinamide D-ribonucleotide + ATP + H(+) = diphosphate + NAD(+)
Left side:
- beta-nicotinamide D-ribonucleotide [NMN−]: CHEBI:14649; formula C11H14N2O8P, charge -1; SMILES NC(=O)c1ccc[n+]([C@@H]2O[C@H](COP(=O)([O-])[O-])[C@@H](O)[C@H]2O)c1
- ATP [ATP(4−)]: CHEBI:30616; formula C10H12N5O13P3, charge -4; SMILES Nc1ncnc2c1ncn2[C@@H]1O[C@H](COP(=O)([O-])OP(=O)([O-])OP(=O)([O-])[O-])[C@@H](O)[C@H]1O
- H(+) [hydron]: CHEBI:15378; formula H, charge 1; SMILES [H+]
Right side:
- diphosphate [diphosphate(3−)]: CHEBI:33019; formula HO7P2, charge -3; SMILES O=P([O-])([O-])OP(=O)([O-])O
- NAD(+) [NAD(1−)]: CHEBI:57540; formula C21H26N7O14P2, charge -1; SMILES NC(=O)c1ccc[n+]([C@@H]2O[C@H](COP(=O)([O-])OP(=O)([O-])OC[C@H]3O[C@@H](n4cnc5c(N)ncnc54)[C@H](O)[C@@H]3O)[C@@H](O)[C@H]2O)c1
Reaction SMILES (left to right): NC(=O)C1=C[N+]([C@@H]2O[C@H](COP(=O)([O-])[O-])[C@@H](O)[C@H]2O)=CC=C1.NC1=NC=NC2=C1N=CN2[C@@H]1O[C@H](COP(=O)([O-])OP(=O)([O-])OP(=O)([O-])[O-])[C@@H](O)[C@H]1O.[H+]>>O=P([O-])([O-])OP(=O)([O-])O.NC(=O)C1=CC=C[N+]([C@@H]2O[C@H](COP(=O)([O-])OP(=O)([O-])OC[C@H]3O[C@@H](N4C=NC5=C4N=CN=C5N)[C@H](O)[C@@H]3O)[C@@H](O)[C@H]2O)=C1
Status: approved, chemically balanced.
Gene Ontology function: GO:0000309 nicotinamide-nucleotide adenylyltransferase activity
Cross-references: EcoCyc 2.7.7.1-RXN; MetaCyc 2.7.7.1-RXN; Reactome R-HSA-8939959.6; KEGG R00137

Enzymes curated in Swiss-Prot (69 proteins, 60 organisms):
- Acinetobacter baylyi (strain ATCC 33305 / BD413 / ADP1): nadM, Nicotinamide/nicotinic acid mononucleotide adenylyltransferase (Q6F999; physiological direction left-to-right; experimental; PMID:20926389)
- Drosophila melanogaster (Fruit fly): Nmnat, Nicotinamide-nucleotide adenylyltransferase (Q9VC03; physiological direction left-to-right; experimental; PMID:17132048, PMID:19403820, PMID:26616331)
- Escherichia coli (strain K12): nadR, Trifunctional NAD biosynthesis/regulator protein NadR (P27278; physiological direction left-to-right; experimental; PMID:10464228)
- Haemophilus influenzae (strain ATCC 51907 / DSM 11121 / KW20 / Rd): nadR, Bifunctional NAD biosynthesis protein NadR (P44308; experimental; PMID:12446641)
- Homo sapiens (Human): NMNAT3, Nicotinamide/nicotinic acid mononucleotide adenylyltransferase 3 (Q96T66; physiological direction left-to-right and right-to-left; experimental; PMID:16118205, PMID:17402747, PMID:26616331); NMNAT2, Nicotinamide/nicotinic acid mononucleotide adenylyltransferase 2 (Q9BZQ4; physiological direction left-to-right and right-to-left; experimental; PMID:16118205, PMID:17402747); NMNAT1, Nicotinamide/nicotinic acid mononucleotide adenylyltransferase 1 (Q9HAN9; physiological direction left-to-right and right-to-left; experimental; PMID:11027696, PMID:17402747)
- Methanocaldococcus jannaschii (strain ATCC 43067 / DSM 2661 / JAL-1 / JCM 10045 / NBRC 100440) (Methanococcus jannaschii): MJ0541, Nicotinamide-nucleotide adenylyltransferase (Q57961; physiological direction left-to-right; experimental; PMID:19403820)
- Mus musculus (Mouse): Nmnat2, Nicotinamide/nicotinic acid mononucleotide adenylyltransferase 2 (Q8BNJ3; physiological direction left-to-right and right-to-left; by similarity); Nmnat3, Nicotinamide/nicotinic acid mononucleotide adenylyltransferase 3 (Q99JR6; physiological direction left-to-right and right-to-left; by similarity); Nmnat1, Nicotinamide/nicotinic acid mononucleotide adenylyltransferase 1 (Q9EPA7; physiological direction left-to-right and right-to-left; experimental; PMID:15381699, PMID:19403820)
- Saccharomyces cerevisiae (strain ATCC 204508 / S288c) (Baker's yeast): POF1, Nicotinamide mononucleotide adenylyltransferase (P25576; experimental; PMID:24759102); NMA2, Nicotinamide/nicotinic acid mononucleotide adenylyltransferase 2 (P53204; experimental; PMID:12597897); NMA1, Nicotinamide/nicotinic acid mononucleotide adenylyltransferase 1 (Q06178; experimental; PMID:10428462, PMID:18098602, PMID:3013296)
- Salmonella typhimurium (strain LT2 / SGSC1412 / ATCC 700720): nadR, Trifunctional NAD biosynthesis/regulator protein NadR (P24518; experimental; PMID:15805524)
- Aeropyrum pernix (strain ATCC 700893 / DSM 11879 / JCM 9820 / NBRC 100138 / K1): APE_0513.1, Nicotinamide-nucleotide adenylyltransferase (Q9YER8)
- Arabidopsis thaliana (Mouse-ear cress): NMNAT, Nicotinamide/nicotinic acid mononucleotide adenylyltransferase (F4K687; by similarity)
- Archaeoglobus fulgidus (strain ATCC 49558 / DSM 4304 / JCM 9628 / NBRC 100126 / VC-16): AF_2315, Nicotinamide-nucleotide adenylyltransferase (O27969)
- Bos taurus (Bovine): NMNAT2, Nicotinamide/nicotinic acid mononucleotide adenylyltransferase 2 (Q0VC59; physiological direction left-to-right and right-to-left; by similarity); NMNAT1, Nicotinamide/nicotinic acid mononucleotide adenylyltransferase 1 (Q0VD50; physiological direction left-to-right and right-to-left; by similarity)
- Caenorhabditis elegans: nmat-2, Nicotinamide/nicotinic acid mononucleotide adenylyltransferase 2 (P91851; by similarity)
- Caldivirga maquilingensis (strain ATCC 700844 / DSM 13496 / JCM 10307 / IC-167): Cmaq_1647, Nicotinamide-nucleotide adenylyltransferase (A8M9Z9; by sequence model)
- Danio rerio (Zebrafish) (Brachydanio rerio): nmnat2, Nicotinamide/nicotinic acid mononucleotide adenylyltransferase 2 (Q6PC93; physiological direction left-to-right and right-to-left; by similarity)
- Haloarcula marismortui (strain ATCC 43049 / DSM 3752 / JCM 8966 / VKM B-1809) (Halobacterium marismortui): rrnAC1913, Nicotinamide-nucleotide adenylyltransferase (Q5V117; by sequence model)
- Halobacterium salinarum (strain ATCC 29341 / DSM 671 / R1): OE_1462R, Nicotinamide-nucleotide adenylyltransferase (B0R328; by sequence model)
- Halobacterium salinarum (strain ATCC 700922 / JCM 11081 / NRC-1) (Halobacterium halobium): VNG_0301C, Nicotinamide-nucleotide adenylyltransferase (Q9HSC4; by sequence model)
- Halorubrum lacusprofundi (strain ATCC 49239 / DSM 5036 / JCM 8891 / ACAM 34): Hlac_1037, Nicotinamide-nucleotide adenylyltransferase (B9LMP6; by sequence model)
- Ignicoccus hospitalis (strain KIN4/I / DSM 18386 / JCM 14125): Igni_0948, Nicotinamide-nucleotide adenylyltransferase (A8AB26; by sequence model)
- Klebsiella pneumoniae: nadR, Trifunctional NAD biosynthesis/regulator protein NadR (P47981)
- Methanococcus aeolicus (strain ATCC BAA-1280 / DSM 17508 / OCM 812 / Nankai-3): Maeo_0254, Nicotinamide-nucleotide adenylyltransferase (A6UTM2; by sequence model)
- Methanococcus maripaludis (strain C5 / ATCC BAA-1333): MmarC5_1831, Nicotinamide-nucleotide adenylyltransferase (A4G0Z4; by sequence model)
- Methanococcus maripaludis (strain C6 / ATCC BAA-1332): MmarC6_1092, Nicotinamide-nucleotide adenylyltransferase (A9A983; by sequence model)
- Methanococcus maripaludis (strain C7 / ATCC BAA-1331): MmarC7_0825, Nicotinamide-nucleotide adenylyltransferase (A6VHG6; by sequence model)
- Methanococcus maripaludis (strain DSM 14266 / JCM 13030 / NBRC 101832 / S2 / LL): MMP1578, Nicotinamide-nucleotide adenylyltransferase (Q6LWX6; by sequence model)
- Methanococcus vannielii (strain ATCC 35089 / DSM 1224 / JCM 13029 / OCM 148 / SB): Mevan_0890, Nicotinamide-nucleotide adenylyltransferase (A6UQM3; by sequence model)
- Methanocorpusculum labreanum (strain ATCC 43576 / DSM 4855 / Z): Mlab_1019, Nicotinamide-nucleotide adenylyltransferase (A2SS82; by sequence model)
- Methanoculleus marisnigri (strain ATCC 35101 / DSM 1498 / JR1): Memar_1582, Nicotinamide-nucleotide adenylyltransferase (A3CVW1; by sequence model)
- Methanolobus tindarius: ffdC, Nicotinamide-nucleotide adenylyltransferase (Q9UXN8)
- Methanoregula boonei (strain DSM 21154 / JCM 14090 / 6A8): Mboo_1731, Nicotinamide-nucleotide adenylyltransferase (A7I937; by sequence model)
- Methanosarcina acetivorans (strain ATCC 35395 / DSM 2834 / JCM 12185 / C2A): MA_3731, Nicotinamide-nucleotide adenylyltransferase (Q8TJP9; by sequence model)
- Methanosarcina barkeri (strain Fusaro / DSM 804): Mbar_A0256, Nicotinamide-nucleotide adenylyltransferase (Q46FV2; by sequence model)
- Methanosarcina mazei (strain ATCC BAA-159 / DSM 3647 / Goe1 / Go1 / JCM 11833 / OCM 88) (Methanosarcina frisia): MM_0626, Nicotinamide-nucleotide adenylyltransferase (Q8PZ68; by sequence model)
- Methanosphaerula palustris (strain ATCC BAA-1556 / DSM 19958 / E1-9c): Mpal_2201, Nicotinamide-nucleotide adenylyltransferase (B8GDZ6; by sequence model)
- Methanospirillum hungatei JF-1 (strain ATCC 27890 / DSM 864 / NBRC 100397 / JF-1): Mhun_2915, Nicotinamide-nucleotide adenylyltransferase (Q2FTC2; by sequence model)
- Methanothermobacter thermautotrophicus (strain ATCC 29096 / DSM 1053 / JCM 10044 / NBRC 100330 / Delta H) (Methanobacterium thermoautotrophicum): MTH_150, Nicotinamide-nucleotide adenylyltransferase (O26253)
- Methanothrix thermoacetophila (strain DSM 6194 / JCM 14653 / NBRC 101360 / PT) (Methanosaeta thermophila): Mthe_0206, Nicotinamide-nucleotide adenylyltransferase (A0B5N0; by sequence model)
- Oryza sativa subsp. japonica (Rice): Os02g0814900, Nicotinamide/nicotinic acid mononucleotide adenylyltransferase (Q0DWH7; by similarity)
- Picrophilus torridus (strain ATCC 700027 / DSM 9790 / JCM 10055 / NBRC 100828 / KAW 2/3): PTO0129, Nicotinamide-nucleotide adenylyltransferase (Q6L2T8; by sequence model)
- Pongo abelii (Sumatran orangutan) (Pongo pygmaeus abelii): NMNAT2, Nicotinamide/nicotinic acid mononucleotide adenylyltransferase 2 (Q5RBL5; physiological direction left-to-right and right-to-left; by similarity)
- Pyrobaculum aerophilum (strain ATCC 51768 / DSM 7523 / JCM 9630 / CIP 104966 / NBRC 100827 / IM2): PAE1438, Nicotinamide-nucleotide adenylyltransferase (Q8ZX62; by sequence model)
- Pyrobaculum arsenaticum (strain DSM 13514 / JCM 11321 / PZ6): Pars_0405, Nicotinamide-nucleotide adenylyltransferase (A4WHY9; by sequence model)
- Pyrobaculum neutrophilum (strain DSM 2338 / JCM 9278 / NBRC 100436 / V24Sta) (Thermoproteus neutrophilus): Tneu_0591, Nicotinamide-nucleotide adenylyltransferase (B1YCL7; by sequence model)
- Pyrococcus abyssi (strain GE5 / Orsay): PYRAB15740, Nicotinamide-nucleotide adenylyltransferase (Q9UYD4)
- Pyrococcus furiosus (strain ATCC 43587 / DSM 3638 / JCM 8422 / Vc1): PF0458, Nicotinamide-nucleotide adenylyltransferase (Q8U3K8; by sequence model)
- Pyrococcus horikoshii (strain ATCC 700860 / DSM 12428 / JCM 9974 / NBRC 100139 / OT-3): PH0464, Nicotinamide-nucleotide adenylyltransferase (O58211)
- Rattus norvegicus (Rat): Nmnat2, Nicotinamide/nicotinic acid mononucleotide adenylyltransferase 2 (Q0HA29; physiological direction left-to-right and right-to-left; by similarity)
- Saccharolobus solfataricus (strain ATCC 35092 / DSM 1617 / JCM 11322 / P2) (Sulfolobus solfataricus): SSO0255, Nicotinamide-nucleotide adenylyltransferase (P57084)
- Schizosaccharomyces pombe (strain 972 / ATCC 24843) (Fission yeast): SPAC694.03, Putative nicotinamide mononucleotide adenylyltransferase (Q9P7T7; by similarity); SPAC806.06c, Nicotinamide/nicotinic acid mononucleotide adenylyltransferase (Q9UT53; by similarity)
- Sulfolobus acidocaldarius (strain ATCC 33909 / DSM 639 / JCM 8929 / NBRC 15157 / NCIMB 11770): Saci_0720, Nicotinamide-nucleotide adenylyltransferase 2 (Q4JAT0; by sequence model); Saci_0300, Nicotinamide-nucleotide adenylyltransferase 1 (Q4JBW3; by sequence model)
- Sulfurisphaera tokodaii (strain DSM 16993 / JCM 10545 / NBRC 100140 / 7) (Sulfolobus tokodaii): STK_06480, Nicotinamide-nucleotide adenylyltransferase (Q974L1; by sequence model)
- Synechocystis sp. (strain ATCC 27184 / PCC 6803 / Kazusa): slr0787, Bifunctional NMN adenylyltransferase/Nudix hydrolase (Q55928)
- Thermococcus kodakarensis (strain ATCC BAA-918 / JCM 12380 / KOD1) (Pyrococcus kodakaraensis (strain KOD1)): TK0067, Nicotinamide-nucleotide adenylyltransferase (Q5JEF8; by sequence model)
- Thermococcus onnurineus (strain NA1): TON_1164, Nicotinamide-nucleotide adenylyltransferase (B6YX39; by sequence model)
- Thermococcus sibiricus (strain DSM 12597 / MM 739): TSIB_1082, Nicotinamide-nucleotide adenylyltransferase (C6A3E1; by sequence model)
- Thermoplasma acidophilum (strain ATCC 25905 / DSM 1728 / JCM 9062 / NBRC 15155 / AMRC-C165): Ta0774, Nicotinamide-nucleotide adenylyltransferase (Q9HK34; by sequence model)
- Thermoplasma volcanium (strain ATCC 51530 / DSM 4299 / JCM 9571 / NBRC 15438 / GSS1): TV0859, Nicotinamide-nucleotide adenylyltransferase (Q97AF1; by sequence model)
- Xenopus tropicalis (Western clawed frog) (Silurana tropicalis): nmnat2, Nicotinamide/nicotinic acid mononucleotide adenylyltransferase 2 (A4IH61; physiological direction left-to-right and right-to-left; by similarity)

Literature: PMID:3013296, PMID:17402747, PMID:3684981, PMID:11027696, PMID:24759102, PMID:4291828, PMID:15381699, PMID:14861199, PMID:10428462, PMID:15805524
